Pathway figure: Parkinson's disease pathway
Paper: Transcriptomic analysis of Procambarus clarkii affected by “Black May” disease. Guoqing Shen, et al. Sci Rep. 2020;10:21225. PMC7719172, F7

Caption: Parkinson's disease pathway. KO node borders containing down-regulated genes are marked in green, and borders containing up-down genes are marked in yellow. (https://www.kegg.jp/kegg/kegg1.html).
